Organism: Homo sapiens

Receptors in cell-cell communication lists:
NR1H4 (Bile acid receptor): listed by CellPhoneDB v5; Signaling by Steroids; ligand-receptor

Ligand: 22Hydroxycholesterol (made or released through CYP11A1)